MNXR184579: reaction in the MetaNetX namespace

Reaction: L-gulono-1,4-lactone + 4 an oxidized c-type cytochrome = L-dehydroascorbic acid + 4 H(+) + 4 Cytochromes-C-Reduced
Mass and charge balanced.
EC numbers: 1.3.2.-

The same reaction in each source database:
- ModelSEED rxn42385: L-Gulonolactone + 4 Cytochromes-C-Oxidized = 4 H+ + Dehydroascorbate + 4 Cytochromes-C-Reduced
